[(1->4)-6-phospho-alpha-D-glucosyl](n) (cpd43383) in ModelSEED biochemistry

Formed in:
- H2O + ATP + Amylose <=> Phosphate + AMP + 2 H+ + [(1->4)-6-phospho-alpha-D-glucosyl](n) (rxn48703)
Consumed in:
- H2O + ATP + [(1->4)-6-phospho-alpha-D-glucosyl](n) <=> Phosphate + AMP + 2 H+ + [(1->4)-3,6-bisphospho-alpha-D-glucosyl](n) (rxn48607)